Model of the non-cell-autonomous mechanism by which extracellular PPIA mediates motor neuron death and MM218 is protective
Targeting Extracellular Cyclophilin A Reduces Neuroinflammation and Extends Survival in a Mouse Model of Amyotrophic Lateral Sclerosis. Laura Pasetto, et al. J Neurosci. 2017 Feb 8;37(6):1413-1427. PMC6705677, F9

Model of the non-cell-autonomous mechanism by which extracellular PPIA mediates motor neuron death and MM218 is protective. A, At an early phase of the disease, PPIA is upregulated by motor neurons and neighboring cells as a protective response against pathogenic pathways induced by mutant SOD1 (protein misfolding, oxidative stress, etc.). As the disease progresses, motor neurons especially, but also glial cells, secrete PPIA, which activates an inflammatory response mediated by the EMMPRIN receptor, leading to NF-κB activation and induction of MMP-9 and proinflammatory cytokines (e.g., TNFα). B, The crosstalk between motor neurons and glial cells further exacerbates the proinflammatory response by increasing NF-κB activation, ER stress, and motor neuron death. Treatment with extracellular PPIA inhibitor MM218 at the onset of symptoms blocks the EMMPRIN-initiated pathway upstream, leading to polarization of glia toward a prohealing phenotype associated with reduced NF-κB activation, proinflammatory markers, and ER stress. This resulted in the protection of motor neurons and increased survival of SOD1G93A mice.
